D-threo-Aldose (cpd01453) in ModelSEED biochemistry

formula C5H9O5R, charge 0, mass 164.0; SMILES *C1OC(O)[C@@H](O)[C@H](O)C1O

Synonyms: (2S,3R)-Aldose; a D-threo-aldose

KEGG C02143; ChEBI 27378

Consumed in:
- NAD + D-threo-Aldose <=> NADH + H+ + Gluconolactone (rxn04946, EC 1.1.1.122)
- NAD + D-threo-Aldose <=> NADH + H+ + D-threo-Aldono-1,5-lactone (rxn39791)